ap2m1a (ZFIN:ZDB-GENE-030131-9784)
Organism: Danio rerio
Type: Gene Ontology causal activity model

Annotated activities:
- ap2m1a acts causally upstream of or within Wnt signaling pathway [PMID 25074807]